Cefditoren pivoxil (JP19/USAN)
KEGG drug D01628
Also called: Meiact (TN); Spectracef (TN)

## Properties
* Formula: C25H28N6O7S3
* Exact mass: 620.1182
* Mol weight: 620.73

## Efficacy
* Antibacterial, Cell wall biosynthesis inhibitor

## Diseases
* Pharyngitis/tonsillitis

## Targets
* penicillin binding protein

## Pathways of the targets
* Peptidoglycan biosynthesis (ko00550)

## Class
* Antibacterial
* DG01710  beta-Lactam antibiotic
* DG01714  Cephalosporin skeleton group
* DG01488  Cephem
* DG01776  Third-generation cephalosporin
* DG01804  Oxyimino beta-lactam

## Classification
* Anatomical Therapeutic Chemical (ATC) classification > J ANTIINFECTIVES FOR SYSTEMIC USE > J01 ANTIBACTERIALS FOR SYSTEMIC USE > J01D OTHER BETA-LACTAM ANTIBACTERIALS > J01DD Third-generation cephalosporins > J01DD16 Cefditoren
* Therapeutic category of drugs in Japan > 6  Agents against pathologic organisms and parasites > 61  Antibiotics > 613  Acting mainly on gram-positive and gram-negative bacteria > 6132  Cephem antibioitics
* Drug groups > Antibacterial > DG01710  beta-Lactam antibiotic > DG01714  Cephalosporin skeleton group > DG01488  Cephem > DG00584  Cefditoren
* Drug groups > Antibacterial > DG01776  Third-generation cephalosporin > DG00584  Cefditoren
* Drug groups > Antibacterial > DG01804  Oxyimino beta-lactam > DG00584  Cefditoren
* Antimicrobials > Antibacterials > Cell wall biosynthesis inhibitor, beta-lactam > Third-generation cephalosporin
* Drugs listed in the Japanese Pharmacopoeia > Chemicals
* New drug approvals in the USA [br08319.html] > New molecular entities and new therapeutic biological products
* New drug approvals in the USA, Europe and Japan [br08328.html] > Approval dates by FDA, EMA and PMDA
* Prodrugs [br08324.html]

## Comment
* Active form of prodrug: Cefditoren
* Therapeutic category: 6132
* ATC code: J01DD16
* Chemical structure group: DG00584
* Product (DG00584): D01628<JP>

## Cross-references
* CAS: 117467-28-4
* PubChem: 7848691
* ChEBI: 560555
* LigandBox: D01628
* J-GLOBAL: J419.563I
